TGF-beta-receptor type I homodimer complex
Rattus norvegicus, CORUM

T-beta-RI can bind TGF-beta only in the presence of T-beta RII.

Functions: protein binding; transforming growth factor beta receptor signaling pathway; endoplasmic reticulum
Purification: cosedimentation through density gradients
Reference: PMID 9472030

Subunits (1):
- Tgfbr1 (transforming growth factor, beta receptor 1): TGF-beta receptor type-1
